MNXR121053: protein deglycase

Reaction: (R)-lactate + [Protein]-L-cysteine = S-(1-hydroxy-2-oxopropyl)-L-cysteine residue + H2O
Not balanced or not checked.
Compounds:
- (R)-lactate (MNXM1371362; chebi:16004), C3H5O3, charge -1, SMILES C[C@@H](O)C(=O)[O-]
- [Protein]-L-cysteine (MNXM73306; keggC:C02743), C4H6N2O2S*2, charge 0, SMILES [*]NC(=O)[C@H](CS)NC([*])=O
- S-(1-hydroxy-2-oxopropyl)-L-cysteine residue (MNXM163572; chebi:131710), C6H9NO3S*2, charge 0, SMILES [*]N[C@@H](CSC(O)C(C)=O)C([*])=O
- H2O (WATER; mnx:WATER), H2O, charge 0, SMILES [H]O[H]
EC numbers: 3.5.1.124 (protein deglycase)

The same reaction in each source database:
- MetaCyc RXN-17634: an S-(1-hydroxy-2-oxopropyl)-[protein]-L-cysteine + H2O => a [protein]-L-cysteine + (R)-lactate + H+
